CPSF (CPSF [nucleoplasm])
Signalling relations curated in SPIKE. Organism: Homo sapiens.
Generated from Reactome CPSF__nucleoplasm_1
Cleavage and Poly-A Stimulator Factor

- Complex with members: CPSF3, CPSF1, CPSF2, CPSF4
- Member of: Cleavage and Polyadenylation Complex (complex)
- Upstream: CDC73 activates (+) CPSF by physical interaction, acting on CPSF3 [Rozenblatt-Rosen 2009, PMID 19136632]
- Downstream: CPSF activates (+) PAS (AAUAAA) [Neilson 2010, PMID 20211174]
- Interacts with: CstF [PMID 20211174]; PAPOLA [PMID 8302877]